Ellagic Acid
organism not stated, Comparative Toxicogenomics Database, MeSH D004610

Ellagic Acid binds to protein:
- COL2A1 (PMID 23830812)

Ellagic Acid results in decreased activity of protein:
- ELAVL3 (PMID 19192392)

Interactions in context:
- Ellagic Acid inhibits the reaction [MMP13 protein results in increased degradation of COL2A1 protein] (PMID 23830812)
- Ellagic Acid inhibits the reaction [Tobacco Smoke Pollution results in increased expression of MMP1] (PMID 22739086)
- Ellagic Acid inhibits the reaction [XDH protein alternative form results in increased chemical synthesis of Uric Acid] (PMID 19231354)
- Ellagic Acid inhibits the reaction [XDH protein alternative form results in increased reduction of bis(2,9-dimethyl-1,10-phenanthroline)copper(II)] (PMID 19231354)
